EC 1.2.3.7: indole-3-acetaldehyde oxidase (BRENDA)
Synonyms: AAO1, AOgamma, IAAld oxidase, indoleacetaldehyde oxidase, oxidase, indoleacetaldehyde
BRENDA pathways: tryptophan metabolism
KEGG pathways: Tryptophan metabolism
MetaCyc pathways: L-tryptophan degradation VI (via tryptamine); indole-3-acetate biosynthesis VI (bacteria)

Protein:
- Cucumis sativus, Pisum sativum, Avena sativa, Zea mays [Bower 1978, Miyata 1981, Rajagopal 1971, Koshiba 1993]
- AAO1 (Q7G193); Arabidopsis thaliana [Zarepour 2012]

Natural substrates and products:
- indole-3-acetaldehyde + O2 + H2O -> indole-3-acetate + H2O2 (terminal step in biogenesis of indole-3-acetic acid); Avena sativa [Rajagopal 1971]
- indole-3-acetaldehyde + O2 -> indole-3-acetate + H2O2 (highly efficient conversion); Arabidopsis thaliana [Zarepour 2012]

Substrates and products:
- in addition to the two-electron reduction of molecular oxygen, isoform AAO1 also catalyzes a one-electron transfer to molecular oxygen, leading to the formation of O2-. However, the production of O2 appears to be less efficient than the production of H2O2; Arabidopsis thaliana [Zarepour 2012]
- abscisic aldehyde + oxidized 2,6-dichloroindophenol + H2O -> abscisic acid + reduced 2,6-dichloroindophenol; Arabidopsis thaliana [Zarepour 2012]
- acetaldehyde + O2 + H2O -> acetate + H2O2 (42% of the activity with indole-3-acetaldehyde); Pisum sativum [Miyata 1981]
- acetaldehyde + O2 + H2O -> acetate + H2O2 (no activity); Avena sativa [Rajagopal 1971]
- benzaldehyde + oxidized 2,6-dichloroindophenol + H2O -> benzoic acid + reduced 2,6-dichloroindophenol (weak substrate); Arabidopsis thaliana [Zarepour 2012]
- heptaldehyde + oxidized 2,6-dichloroindophenol + H2O -> heptanoic acid + reduced 2,6-dichloroindophenol (weak substrate); Arabidopsis thaliana [Zarepour 2012]
- indole-3-acetaldehyde + O2 + H2O -> indole-3-acetate + H2O2; Cucumis sativus, Pisum sativum, Avena sativa, Zea mays [Bower 1978, Miyata 1981, Rajagopal 1971, Koshiba 1993]
- indole-3-acetaldehyde + oxidized 2,6-dichloroindophenol + H2O -> indole-3-acetate + reduced 2,6-dichloroindophenol (efficient substrate); Arabidopsis thaliana [Zarepour 2012]
- indole-3-acetaldehyde + phenazine methosulfate -> indole-3-acetate + ?; Avena sativa [Rajagopal 1971]
- indole-3-aldehyde + O2 -> 3-carboxyindole + H2O (21% of the activity with indole-3-acetaldehyde); Pisum sativum [Miyata 1981]
- indole-3-aldehyde + O2 -> 3-carboxyindole + H2O (88% of the activity with indole-3-acetaldehyde); Avena sativa [Rajagopal 1971]
- phenylacetaldehyde + O2 -> phenylacetate + H2O (86% of the activity with indole-3-acetaldehyde); Avena sativa [Rajagopal 1971]

Cofactors:
- flavin (metalloflavoprotein); Cucumis sativus [Bower 1978]
- flavin (no flavoprotein); Pisum sativum, Avena sativa [Miyata 1981, Rajagopal 1971]
- heme (contains a heme type iron component); Cucumis sativus [Bower 1978]

Metals and ions:
- Iron (contains a heme type iron component); Cucumis sativus [Bower 1978]
- MgCl2 (1 mM, activates); Cucumis sativus [Bower 1978]

Activators (+):
- 2-mercaptoethanol (activates); Cucumis sativus [Bower 1978]

Inhibitors (-):
- not: p-phenanthroline, diethyldithiocarbamate, xanthogenate, semicarbazide; Pisum sativum [Miyata 1981]
- 2,4-Dichlorophenol; Cucumis sativus [Bower 1978]
- 2,4-Dichlorophenoxyacetic acid; Cucumis sativus [Bower 1978]
- 2,4-dinitrophenol; Cucumis sativus [Bower 1978]
- 2-mercaptoethanol; Avena sativa [Rajagopal 1971]
- azide; Cucumis sativus [Bower 1978]
- benzaldehyde; Cucumis sativus [Bower 1978]
- cyanide; Pisum sativum, Avena sativa [Miyata 1981, Rajagopal 1971]
- Dichlorophenoxyacetic acid; Cucumis sativus [Bower 1978]
- diphenylene iodonium (strong inhibitor); Arabidopsis thaliana [Zarepour 2012]
- Dithionite; Avena sativa [Rajagopal 1971]
- EDTA; Cucumis sativus, Pisum sativum [Bower 1978, Miyata 1981]
- F-; Cucumis sativus [Bower 1978]
- H2O2; Avena sativa [Rajagopal 1971]
- HgCl2; Cucumis sativus [Bower 1978]
- hydroxylamine; Pisum sativum [Miyata 1981]
- indole-3-acetic acid (feedback inhibition in vivo); Cucumis sativus [Bower 1978]
- iodoacetate; Cucumis sativus, Avena sativa [Bower 1978, Rajagopal 1971]
- KCN (complete inhibition at 20 mM after 1 h incubation at room temperature); Arabidopsis thaliana [Zarepour 2012]
- menadione (slight); Avena sativa [Rajagopal 1971]
- N-ethylmaleimide; Cucumis sativus, Pisum sativum [Bower 1978, Miyata 1981]
- p-hydroxymercuribenzoate; Pisum sativum [Miyata 1981]
- p-nitrophenol; Cucumis sativus [Bower 1978]
- phenylacetaldehyde; Cucumis sativus [Bower 1978]

KM:
- 0.345 mM for Indole-3-acetaldehyde; Avena sativa [Rajagopal 1971]
- 1.4 mM for Indole-3-acetaldehyde; Pisum sativum [Miyata 1981]

Specific activity:
- 0.093 µmol/min/mg (using heptaldehyde as substrate, pH 7.5, temperature not specified in the publication); Arabidopsis thaliana [Zarepour 2012]
- 0.11 µmol/min/mg (using benzaldehyde as substrate, pH 7.5, temperature not specified in the publication); Arabidopsis thaliana [Zarepour 2012]
- 0.515 µmol/min/mg (using abscisic aldehyde as substrate, pH 7.5, temperature not specified in the publication); Arabidopsis thaliana [Zarepour 2012]
- 0.558 µmol/min/mg (using indole-3-carbaldehyde as substrate, pH 7.5, temperature not specified in the publication); Arabidopsis thaliana [Zarepour 2012]

Source tissue:
- coleoptile; Avena sativa, Zea mays [Rajagopal 1971, Koshiba 1993]
- epicotyl; Pisum sativum [Miyata 1981]
- seed; Avena sativa [Rajagopal 1971]
- seedling; Cucumis sativus, Pisum sativum, Arabidopsis thaliana [Bower 1978, Miyata 1981, Zarepour 2012]

Subunits:
- homodimer; Arabidopsis thaliana [Zarepour 2012]

pH optimum:
- 4.4; Avena sativa [Rajagopal 1971]
- 6.2 (crude extract); Cucumis sativus [Bower 1978]
- 8; Pisum sativum [Miyata 1981]

pH range:
- 2.9-5.5 (about 50% of maximal activity at pH 2.9 and at pH 5.5); Avena sativa [Rajagopal 1971]
- 5.8-6.8 (pH 5.8: about 40% of maximal activity, pH 6.8: about 25% of maximal activity, crude extract); Cucumis sativus [Bower 1978]

Temperature optimum:
- 60-70 °C; Zea mays [Koshiba 1993]

Temperature range:
- 50-80 °C (50°C: about 50% of maximal activity, 80°C: about 70% of maximal activity); Zea mays [Koshiba 1993]

pH stability:
- 6-9 (4°C, 18 h, stable); Pisum sativum [Miyata 1981]

Thermal stability:
- activated by heating at 60°C, about 2 min; Pisum sativum [Miyata 1981]
- 30 °C (10 min, stable); Pisum sativum [Miyata 1981]
- 40 °C (10 min, 41% loss of activity); Pisum sativum [Miyata 1981]

Stability:
- prolonged dialysis inactivates; Avena sativa [Rajagopal 1971]

Cloning:
- expressed in Pichia pastoris; Arabidopsis thaliana [Zarepour 2012]

Purification:
- Ni-NTA agarose column chromatography, and Source 15Q colum chromatography; Arabidopsis thaliana [Zarepour 2012]
- partial; Pisum sativum, Avena sativa [Miyata 1981, Rajagopal 1971]

Names used:
- AAO1; Arabidopsis thaliana [Zarepour 2012]
- AOgamma; Arabidopsis thaliana [Zarepour 2012]

References:
[Bower 1978] Bower, P.J.; Brown, H.M.; Purves, W.K. Cucumber seedlings indoleacetaldehyde oxidase (1978), Plant Physiol., 61, 107-110.
[Miyata 1981] Miyata, S.; Suzuki, Y.; Kamisaka, S.; Masuda, Y. Indole-3-acetyldehyde oxidase of pea seedlings (1981), Physiol. Plant., 51, 402-406.
[Rajagopal 1971] Rajagopal, R. Metabolism of indole-3-acetaldehyde. III. Some characteristics of the aldehyde oxidase of Avena coleoptiles (1971), Physiol. Plant., 24, 272-281.
[Koshiba 1993] Koshiba, T.; Matsuyama, H. An in vitro system of indole-3-acetic acid formation from tryptophan in maize (Zea mays) coleoptile extracts (1993), Plant Physiol., 102, 1319-1324.
[Zarepour 2012] Zarepour, M.; Simon, K.; Wilch, M.; Nielaender, U.; Koshiba, T.; Seo, M.; Lindel, T.; Bittner, F. Identification of superoxide production by Arabidopsis thaliana aldehyde oxidases AAO1 and AAO3 (2012), Plant Mol. Biol., 80, 659-671.